Organism: Homo sapiens

Components:
- OSBPL9 (Oxysterol-binding protein-related protein 9, UniProt Q96SU4)
- OSBPL10 (Oxysterol-binding protein-related protein 10, UniProt Q9BXB5)

Evidence: physical interaction evidence used in manual assertion (ECO:0000353); intact:EBI-25466654
References: PMID 36071159, PMID 36853333

Complex: OSBPL9-OSBPL10 oxysterol-binding protein-related complex
Complex Portal accession: CPX-8167

Lipid binding complex which plays a critical role in regulating phosphatidylinositol 4-phosphate in the trans-Golgi network, maintaining maintain lipid homeostasis between the endoplasmic reticulum and trans-Golgi network and regulating vesicle trafficking..Recruited by phosphatidylinositol-4 kinase type 2-alpha PI4K2A (Q9BTU6) following lysosomal membrane permeabilization to create new membrane contact sites between damaged lysosomes and the endoplasmic reticulum and transfer phosphatidylserine and cholesterol to support rapid lysosomal repair.

Gene Ontology: lysosomal membrane organization (GO:0097212); lysosomal membrane (GO:0005765); phosphatidylinositol-4-phosphate binding (GO:0070273); trans-Golgi network (GO:0005802); phospholipid homeostasis (GO:0055091)